Perilipin-4 (gene PLIN4, UniProt Q96Q06, HMDBP10984, locus 19p13.3); also called Adipocyte protein S3-12

Organism: Homo sapiens
Location: Cell membrane; Cytoplasm; Lipid droplet
General function: Secondary metabolites biosynthesis, transport and catabolism
Specific function: May play a role in triacylglycerol packaging into adipocytes. May function as a coat protein involved in the biogenesis of lipid droplets
Domains: Perilipin (PF03036)

Associated metabolites
TG(10:0/10:0/10:0); TG(16:0/16:0/16:0); TG(16:0/16:0/18:0); TG(16:0/16:0/20:0); TG(16:0/16:0/16:1(9Z)); TG(16:0/16:0/18:1(9Z)); TG(16:0/16:0/20:1(11Z)); TG(16:0/16:0/18:2(9Z,12Z)); TG(16:0/16:0/20:4(5Z,8Z,11Z,14Z)); TG(16:0/18:0/18:0); TG(16:0/18:0/20:0); TG(16:0/18:0/18:1(9Z)); TG(16:0/18:0/20:1(11Z)); TG(16:0/18:0/18:2(9Z,12Z)); TG(16:0/18:0/20:4(5Z,8Z,11Z,14Z)); TG(16:0/20:0/20:0); TG(16:0/20:0/20:1(11Z)); TG(16:0/20:0/20:4(5Z,8Z,11Z,14Z)); TG(16:0/16:1(9Z)/18:0); TG(16:0/16:1(9Z)/20:0); TG(16:0/16:1(9Z)/16:1(9Z)); TG(16:0/16:1(9Z)/18:1(9Z)); TG(16:0/16:1(9Z)/20:1(11Z)); TG(16:0/16:1(9Z)/18:2(9Z,12Z)); TG(16:0/16:1(9Z)/20:4(5Z,8Z,11Z,14Z)); TG(16:0/18:1(9Z)/20:0); TG(16:0/18:1(9Z)/18:1(9Z)); TG(16:0/18:1(9Z)/20:1(11Z)); TG(16:0/18:1(9Z)/18:2(9Z,12Z)); TG(16:0/18:1(9Z)/20:4(5Z,8Z,11Z,14Z)); TG(16:0/20:1(11Z)/20:1(11Z)); TG(16:0/20:1(11Z)/20:4(5Z,8Z,11Z,14Z)); TG(16:0/18:2(9Z,12Z)/20:0); TG(16:0/18:2(9Z,12Z)/20:1(11Z)); TG(16:0/18:2(9Z,12Z)/18:2(9Z,12Z)); TG(16:0/18:2(9Z,12Z)/20:4(5Z,8Z,11Z,14Z)); TG(16:0/20:4(5Z,8Z,11Z,14Z)/20:4(5Z,8Z,11Z,14Z)); TG(18:0/18:0/18:0); TG(18:0/18:0/20:0); TG(18:0/18:0/18:1(9Z)); TG(18:0/18:0/20:1(11Z)); TG(18:0/18:0/18:2(9Z,12Z)); TG(18:0/18:0/20:4(5Z,8Z,11Z,14Z)); TG(18:0/20:0/20:0); TG(18:0/20:0/20:1(11Z)); TG(18:0/20:0/20:4(5Z,8Z,11Z,14Z)); TG(18:0/18:1(9Z)/20:0); TG(18:0/18:1(9Z)/18:1(9Z)); TG(18:0/18:1(9Z)/20:1(11Z)); TG(18:0/18:1(9Z)/18:2(9Z,12Z)); TG(18:0/18:1(9Z)/20:4(5Z,8Z,11Z,14Z)); TG(18:0/20:1(11Z)/20:1(11Z)); TG(18:0/20:1(11Z)/20:4(5Z,8Z,11Z,14Z)); TG(18:0/18:2(9Z,12Z)/20:0); TG(18:0/18:2(9Z,12Z)/20:1(11Z)); TG(18:0/18:2(9Z,12Z)/18:2(9Z,12Z)); TG(18:0/18:2(9Z,12Z)/20:4(5Z,8Z,11Z,14Z)); TG(18:0/20:4(5Z,8Z,11Z,14Z)/20:4(5Z,8Z,11Z,14Z)); TG(20:0/20:0/20:0); TG(20:0/20:0/20:1(11Z)); TG(20:0/20:0/20:4(5Z,8Z,11Z,14Z)); TG(20:0/20:1(11Z)/20:1(11Z)); TG(20:0/20:1(11Z)/20:4(5Z,8Z,11Z,14Z)); TG(20:0/20:4(5Z,8Z,11Z,14Z)/20:4(5Z,8Z,11Z,14Z)); TG(16:1(9Z)/18:0/18:0); TG(16:1(9Z)/18:0/20:0); TG(16:1(9Z)/18:0/18:1(9Z)); TG(16:1(9Z)/18:0/20:1(11Z)); TG(16:1(9Z)/18:0/18:2(9Z,12Z)); TG(16:1(9Z)/18:0/20:4(5Z,8Z,11Z,14Z)); TG(16:1(9Z)/20:0/20:0); TG(16:1(9Z)/20:0/20:1(11Z)); TG(16:1(9Z)/20:0/20:4(5Z,8Z,11Z,14Z)); TG(16:1(9Z)/16:1(9Z)/18:0); TG(16:1(9Z)/16:1(9Z)/20:0); TG(16:1(9Z)/16:1(9Z)/16:1(9Z)); TG(16:1(9Z)/16:1(9Z)/18:1(9Z)); TG(16:1(9Z)/16:1(9Z)/20:1(11Z)); TG(16:1(9Z)/16:1(9Z)/18:2(9Z,12Z)); TG(16:1(9Z)/16:1(9Z)/20:4(5Z,8Z,11Z,14Z)); TG(16:1(9Z)/18:1(9Z)/20:0); TG(16:1(9Z)/18:1(9Z)/18:1(9Z)); TG(16:1(9Z)/18:1(9Z)/20:1(11Z)); TG(16:1(9Z)/18:1(9Z)/18:2(9Z,12Z)); TG(16:1(9Z)/18:1(9Z)/20:4(5Z,8Z,11Z,14Z)); TG(16:1(9Z)/20:1(11Z)/20:1(11Z)); TG(16:1(9Z)/20:1(11Z)/20:4(5Z,8Z,11Z,14Z)); TG(16:1(9Z)/18:2(9Z,12Z)/20:0); TG(16:1(9Z)/18:2(9Z,12Z)/20:1(11Z)); TG(16:1(9Z)/18:2(9Z,12Z)/18:2(9Z,12Z)); TG(16:1(9Z)/18:2(9Z,12Z)/20:4(5Z,8Z,11Z,14Z)); TG(16:1(9Z)/20:4(5Z,8Z,11Z,14Z)/20:4(5Z,8Z,11Z,14Z)); TG(18:1(9Z)/20:0/20:0); TG(18:1(9Z)/20:0/20:1(11Z)); TG(18:1(9Z)/20:0/20:4(5Z,8Z,11Z,14Z)); TG(18:1(9Z)/18:1(9Z)/20:0); TG(18:1(9Z)/18:1(9Z)/18:1(9Z)); TG(18:1(9Z)/18:1(9Z)/20:1(11Z)); TG(18:1(9Z)/18:1(9Z)/18:2(9Z,12Z)); TG(18:1(9Z)/18:1(9Z)/20:4(5Z,8Z,11Z,14Z)); TG(18:1(9Z)/20:1(11Z)/20:1(11Z)); TG(18:1(9Z)/20:1(11Z)/20:4(5Z,8Z,11Z,14Z)); TG(18:1(9Z)/18:2(9Z,12Z)/20:0); TG(18:1(9Z)/18:2(9Z,12Z)/20:1(11Z)); TG(18:1(9Z)/18:2(9Z,12Z)/18:2(9Z,12Z)); TG(18:1(9Z)/18:2(9Z,12Z)/20:4(5Z,8Z,11Z,14Z)); TG(18:1(9Z)/20:4(5Z,8Z,11Z,14Z)/20:4(5Z,8Z,11Z,14Z)); TG(20:1(11Z)/20:1(11Z)/20:1(11Z)); TG(20:1(11Z)/20:1(11Z)/20:4(5Z,8Z,11Z,14Z)); TG(20:1(11Z)/20:4(5Z,8Z,11Z,14Z)/20:4(5Z,8Z,11Z,14Z)); TG(18:2(9Z,12Z)/20:0/20:0); TG(18:2(9Z,12Z)/20:0/20:1(11Z)); TG(18:2(9Z,12Z)/20:0/20:4(5Z,8Z,11Z,14Z)); TG(18:2(9Z,12Z)/20:1(11Z)/20:1(11Z)); TG(18:2(9Z,12Z)/20:1(11Z)/20:4(5Z,8Z,11Z,14Z)); TG(18:2(9Z,12Z)/18:2(9Z,12Z)/20:0); TG(18:2(9Z,12Z)/18:2(9Z,12Z)/20:1(11Z)); TG(18:2(9Z,12Z)/18:2(9Z,12Z)/18:2(9Z,12Z)); TG(18:2(9Z,12Z)/18:2(9Z,12Z)/20:4(5Z,8Z,11Z,14Z)); TG(18:2(9Z,12Z)/20:4(5Z,8Z,11Z,14Z)/20:4(5Z,8Z,11Z,14Z)); TG(20:4(5Z,8Z,11Z,14Z)/20:4(5Z,8Z,11Z,14Z)/20:4(5Z,8Z,11Z,14Z)); TG(16:0/14:0/16:0); TG(16:0/14:0/16:1(9Z)); TG(16:0/14:0/18:0); TG(16:0/14:0/18:1(9Z)); TG(16:0/14:0/18:2(9Z,12Z)); TG(16:0/16:0/18:1(11Z)); TG(16:0/16:0/18:3(9Z,12Z,15Z)); TG(16:0/16:0/22:6(4Z,7Z,10Z,13Z,16Z,19Z)); TG(16:1(9Z)/14:0/16:1(9Z)); TG(16:1(9Z)/14:0/18:1(11Z)); TG(16:1(9Z)/14:0/18:1(9Z)); TG(16:1(9Z)/14:0/18:2(9Z,12Z)); TG(16:1(9Z)/16:0/18:1(11Z)); TG(16:1(9Z)/16:0/18:3(9Z,12Z,15Z)); TG(16:1(9Z)/18:0/18:1(11Z)); TG(18:0/14:0/16:1(9Z)); TG(18:0/14:0/18:0); TG(18:0/14:0/18:1(11Z)); TG(18:0/14:0/18:1(9Z)); TG(18:0/14:0/18:2(9Z,12Z)); TG(18:0/16:0/18:1(11Z)); TG(18:0/16:0/18:3(9Z,12Z,15Z)); TG(18:0/18:0/18:1(11Z)); TG(18:1(11Z)/14:0/18:1(11Z)); TG(18:1(11Z)/14:0/18:1(9Z)); TG(18:1(11Z)/14:0/18:2(9Z,12Z)); TG(18:1(11Z)/16:0/18:1(11Z)); TG(18:1(11Z)/16:0/18:1(9Z)); TG(18:1(11Z)/16:0/18:2(9Z,12Z)); TG(18:1(11Z)/16:0/18:3(9Z,12Z,15Z)); TG(18:1(11Z)/16:0/20:4(5Z,8Z,11Z,14Z)); TG(18:1(11Z)/16:1(9Z)/18:1(11Z)); TG(18:1(11Z)/16:1(9Z)/18:1(9Z)); TG(18:1(11Z)/16:1(9Z)/18:2(9Z,12Z)); TG(18:1(11Z)/18:0/18:1(11Z)); TG(18:1(11Z)/18:0/18:1(9Z)); TG(18:1(11Z)/18:0/18:2(9Z,12Z)); TG(18:1(9Z)/14:0/18:1(9Z)); TG(18:1(9Z)/14:0/18:2(9Z,12Z)); TG(18:1(9Z)/14:0/20:4(5Z,8Z,11Z,14Z)); TG(18:1(9Z)/16:0/18:3(9Z,12Z,15Z)); TG(18:1(9Z)/16:0/20:2(11Z,14Z)); TG(18:1(9Z)/16:0/20:5(5Z,8Z,11Z,14Z,17Z)); TG(18:1(9Z)/16:0/22:5(7Z,10Z,13Z,16Z,19Z)); TG(18:1(9Z)/16:0/22:6(4Z,7Z,10Z,13Z,16Z,19Z)); TG(18:1(9Z)/18:0/18:3(9Z,12Z,15Z)); TG(18:1(9Z)/18:1(11Z)/18:1(9Z)); TG(18:1(9Z)/18:1(11Z)/18:2(9Z,12Z)); TG(18:1(9Z)/18:1(9Z)/18:3(6Z,9Z,12Z)); TG(18:1(9Z)/18:1(9Z)/18:3(9Z,12Z,15Z)); TG(18:1(9Z)/18:1(9Z)/20:2(11Z,14Z)); TG(18:1(9Z)/18:1(9Z)/20:3(5Z,8Z,11Z)); TG(18:1(9Z)/18:1(9Z)/20:3(8Z,11Z,14Z)); TG(18:1(9Z)/18:1(9Z)/20:5(5Z,8Z,11Z,14Z,17Z)); TG(18:1(9Z)/18:1(9Z)/22:6(4Z,7Z,10Z,13Z,16Z,19Z)); TG(18:1(9Z)/18:1(9Z)/22:1(13Z)); TG(18:1(9Z)/18:1(9Z)/22:4(7Z,10Z,13Z,16Z)); TG(18:1(9Z)/18:1(9Z)/22:5(7Z,10Z,13Z,16Z,19Z)); TG(18:2(9Z,12Z)/16:0/22:5(7Z,10Z,13Z,16Z,19Z)); TG(18:2(9Z,12Z)/14:0/18:2(9Z,12Z)); TG(18:2(9Z,12Z)/14:0/18:3(9Z,12Z,15Z)); TG(18:2(9Z,12Z)/14:0/20:4(5Z,8Z,11Z,14Z)); TG(18:2(9Z,12Z)/16:0/18:3(9Z,12Z,15Z)); TG(18:2(9Z,12Z)/16:0/20:2(11Z,14Z)); TG(18:2(9Z,12Z)/16:0/20:5(5Z,8Z,11Z,14Z,17Z)); TG(18:2(9Z,12Z)/16:0/22:6(4Z,7Z,10Z,13Z,16Z,19Z)); TG(18:2(9Z,12Z)/18:0/18:3(9Z,12Z,15Z)); TG(18:2(9Z,12Z)/18:0/22:6(4Z,7Z,10Z,13Z,16Z,19Z)); TG(18:2(9Z,12Z)/18:1(11Z)/18:2(9Z,12Z)); TG(18:2(9Z,12Z)/18:1(11Z)/20:4(5Z,8Z,11Z,14Z)); TG(18:2(9Z,12Z)/18:1(9Z)/18:3(6Z,9Z,12Z)); TG(18:2(9Z,12Z)/18:1(9Z)/18:3(9Z,12Z,15Z)); TG(18:2(9Z,12Z)/18:1(9Z)/20:5(5Z,8Z,11Z,14Z,17Z)); TG(18:2(9Z,12Z)/18:1(9Z)/20:2(11Z,14Z)); TG(18:2(9Z,12Z)/18:1(9Z)/20:3(8Z,11Z,14Z)); TG(18:2(9Z,12Z)/18:1(9Z)/22:4(7Z,10Z,13Z,16Z)); TG(18:2(9Z,12Z)/18:1(9Z)/22:5(7Z,10Z,13Z,16Z,19Z)); TG(18:2(9Z,12Z)/18:1(9Z)/22:6(4Z,7Z,10Z,13Z,16Z,19Z)); TG(18:2(9Z,12Z)/18:2(9Z,12Z)/18:3(6Z,9Z,12Z)); TG(18:2(9Z,12Z)/18:2(9Z,12Z)/18:3(9Z,12Z,15Z)); TG(18:2(9Z,12Z)/18:2(9Z,12Z)/20:2(11Z,14Z)); TG(18:2(9Z,12Z)/18:2(9Z,12Z)/20:3(8Z,11Z,14Z)); TG(18:2(9Z,12Z)/18:2(9Z,12Z)/20:5(5Z,8Z,11Z,14Z,17Z)); TG(18:2(9Z,12Z)/18:2(9Z,12Z)/22:4(7Z,10Z,13Z,16Z)); TG(18:2(9Z,12Z)/18:2(9Z,12Z)/22:5(7Z,10Z,13Z,16Z,19Z)); TG(18:2(9Z,12Z)/18:2(9Z,12Z)/22:6(4Z,7Z,10Z,13Z,16Z,19Z)); TG(18:3(9Z,12Z,15Z)/14:0/18:3(9Z,12Z,15Z)); TG(18:3(9Z,12Z,15Z)/14:0/22:6(4Z,7Z,10Z,13Z,16Z,19Z)); TG(18:3(9Z,12Z,15Z)/16:0/18:3(9Z,12Z,15Z)); TG(18:3(9Z,12Z,15Z)/16:0/22:6(4Z,7Z,10Z,13Z,16Z,19Z)); TG(18:3(9Z,12Z,15Z)/18:0/18:3(9Z,12Z,15Z)); TG(18:3(9Z,12Z,15Z)/18:1(11Z)/18:3(9Z,12Z,15Z)); TG(18:3(9Z,12Z,15Z)/18:1(9Z)/18:3(9Z,12Z,15Z)); TG(18:3(9Z,12Z,15Z)/18:1(9Z)/20:5(5Z,8Z,11Z,14Z,17Z)); TG(18:3(9Z,12Z,15Z)/18:1(9Z)/22:5(7Z,10Z,13Z,16Z,19Z)); TG(18:3(9Z,12Z,15Z)/18:1(9Z)/22:6(4Z,7Z,10Z,13Z,16Z,19Z)); TG(18:3(9Z,12Z,15Z)/18:2(9Z,12Z)/18:3(9Z,12Z,15Z)); TG(18:3(9Z,12Z,15Z)/18:2(9Z,12Z)/20:5(5Z,8Z,11Z,14Z,17Z)); TG(18:3(9Z,12Z,15Z)/18:2(9Z,12Z)/22:5(7Z,10Z,13Z,16Z,19Z)); TG(18:3(9Z,12Z,15Z)/18:2(9Z,12Z)/22:6(4Z,7Z,10Z,13Z,16Z,19Z)); TG(18:3(9Z,12Z,15Z)/18:3(9Z,12Z,15Z)/22:5(7Z,10Z,13Z,16Z,19Z)); TG(18:3(9Z,12Z,15Z)/18:3(9Z,12Z,15Z)/22:6(4Z,7Z,10Z,13Z,16Z,19Z)); TG(18:3(9Z,12Z,15Z)/20:4(5Z,8Z,11Z,14Z)/18:3(9Z,12Z,15Z)); TG(18:3(9Z,12Z,15Z)/20:4(5Z,8Z,11Z,14Z)/20:5(5Z,8Z,11Z,14Z,17Z)); TG(18:3(9Z,12Z,15Z)/20:4(5Z,8Z,11Z,14Z)/22:5(7Z,10Z,13Z,16Z,19Z)); TG(18:3(9Z,12Z,15Z)/20:4(5Z,8Z,11Z,14Z)/22:6(4Z,7Z,10Z,13Z,16Z,19Z)); TG(20:4(5Z,8Z,11Z,14Z)/14:0/18:3(9Z,12Z,15Z)); TG(20:4(5Z,8Z,11Z,14Z)/14:0/20:4(5Z,8Z,11Z,14Z)); TG(20:4(5Z,8Z,11Z,14Z)/16:0/18:3(9Z,12Z,15Z)); TG(20:4(5Z,8Z,11Z,14Z)/16:0/22:6(4Z,7Z,10Z,13Z,16Z,19Z)); TG(20:4(5Z,8Z,11Z,14Z)/18:0/18:3(9Z,12Z,15Z)); TG(20:4(5Z,8Z,11Z,14Z)/18:1(11Z)/20:4(5Z,8Z,11Z,14Z)); TG(20:4(5Z,8Z,11Z,14Z)/18:1(9Z)/18:3(9Z,12Z,15Z)); TG(20:4(5Z,8Z,11Z,14Z)/18:1(9Z)/20:5(5Z,8Z,11Z,14Z,17Z)); TG(20:4(5Z,8Z,11Z,14Z)/18:1(9Z)/22:5(7Z,10Z,13Z,16Z,19Z)); TG(20:4(5Z,8Z,11Z,14Z)/18:1(9Z)/22:6(4Z,7Z,10Z,13Z,16Z,19Z)); TG(20:4(5Z,8Z,11Z,14Z)/18:2(9Z,12Z)/18:3(9Z,12Z,15Z)); TG(20:4(5Z,8Z,11Z,14Z)/18:2(9Z,12Z)/20:5(5Z,8Z,11Z,14Z,17Z)); TG(20:4(5Z,8Z,11Z,14Z)/18:2(9Z,12Z)/22:5(7Z,10Z,13Z,16Z,19Z)); TG(20:4(5Z,8Z,11Z,14Z)/18:2(9Z,12Z)/22:6(4Z,7Z,10Z,13Z,16Z,19Z)); TG(20:4(5Z,8Z,11Z,14Z)/20:4(5Z,8Z,11Z,14Z)/18:3(9Z,12Z,15Z)); TG(20:4(5Z,8Z,11Z,14Z)/20:4(5Z,8Z,11Z,14Z)/22:6(4Z,7Z,10Z,13Z,16Z,19Z)); TG(20:5(5Z,8Z,11Z,14Z,17Z)/18:1(9Z)/20:5(5Z,8Z,11Z,14Z,17Z)); TG(20:5(5Z,8Z,11Z,14Z,17Z)/18:1(9Z)/22:5(7Z,10Z,13Z,16Z,19Z)); TG(20:5(5Z,8Z,11Z,14Z,17Z)/18:1(9Z)/22:6(4Z,7Z,10Z,13Z,16Z,19Z)); TG(20:5(5Z,8Z,11Z,14Z,17Z)/18:2(9Z,12Z)/20:5(5Z,8Z,11Z,14Z,17Z)); TG(20:5(5Z,8Z,11Z,14Z,17Z)/18:2(9Z,12Z)/22:5(7Z,10Z,13Z,16Z,19Z)); TG(20:5(5Z,8Z,11Z,14Z,17Z)/18:2(9Z,12Z)/22:6(4Z,7Z,10Z,13Z,16Z,19Z)); TG(20:5(5Z,8Z,11Z,14Z,17Z)/18:3(9Z,12Z,15Z)/20:5(5Z,8Z,11Z,14Z,17Z)); TG(20:5(5Z,8Z,11Z,14Z,17Z)/18:3(9Z,12Z,15Z)/22:5(7Z,10Z,13Z,16Z,19Z)); TG(20:5(5Z,8Z,11Z,14Z,17Z)/18:3(9Z,12Z,15Z)/22:6(4Z,7Z,10Z,13Z,16Z,19Z)); TG(22:5(7Z,10Z,13Z,16Z,19Z)/16:0/22:5(7Z,10Z,13Z,16Z,19Z)); TG(22:5(7Z,10Z,13Z,16Z,19Z)/16:0/22:6(4Z,7Z,10Z,13Z,16Z,19Z)); TG(22:5(7Z,10Z,13Z,16Z,19Z)/18:1(9Z)/22:5(7Z,10Z,13Z,16Z,19Z)); TG(22:5(7Z,10Z,13Z,16Z,19Z)/18:1(9Z)/22:6(4Z,7Z,10Z,13Z,16Z,19Z)); TG(22:5(7Z,10Z,13Z,16Z,19Z)/18:2(9Z,12Z)/22:5(7Z,10Z,13Z,16Z,19Z)); TG(22:5(7Z,10Z,13Z,16Z,19Z)/18:2(9Z,12Z)/22:6(4Z,7Z,10Z,13Z,16Z,19Z)); TG(22:5(7Z,10Z,13Z,16Z,19Z)/18:3(9Z,12Z,15Z)/22:5(7Z,10Z,13Z,16Z,19Z)); TG(22:5(7Z,10Z,13Z,16Z,19Z)/18:3(9Z,12Z,15Z)/22:6(4Z,7Z,10Z,13Z,16Z,19Z)); TG(22:5(7Z,10Z,13Z,16Z,19Z)/20:4(5Z,8Z,11Z,14Z)/22:5(7Z,10Z,13Z,16Z,19Z)); TG(22:5(7Z,10Z,13Z,16Z,19Z)/20:4(5Z,8Z,11Z,14Z)/22:6(4Z,7Z,10Z,13Z,16Z,19Z)); TG(22:5(7Z,10Z,13Z,16Z,19Z)/20:5(5Z,8Z,11Z,14Z,17Z)/22:5(7Z,10Z,13Z,16Z,19Z)); TG(22:5(7Z,10Z,13Z,16Z,19Z)/20:5(5Z,8Z,11Z,14Z,17Z)/22:6(4Z,7Z,10Z,13Z,16Z,19Z)); TG(22:5(7Z,10Z,13Z,16Z,19Z)/22:5(7Z,10Z,13Z,16Z,19Z)/22:6(4Z,7Z,10Z,13Z,16Z,19Z)); TG(22:6(4Z,7Z,10Z,13Z,16Z,19Z)/16:1(9Z)/22:6(4Z,7Z,10Z,13Z,16Z,19Z)); TG(22:6(4Z,7Z,10Z,13Z,16Z,19Z)/18:0/22:6(4Z,7Z,10Z,13Z,16Z,19Z)); TG(22:6(4Z,7Z,10Z,13Z,16Z,19Z)/18:2(9Z,12Z)/22:6(4Z,7Z,10Z,13Z,16Z,19Z)); TG(22:6(4Z,7Z,10Z,13Z,16Z,19Z)/18:3(9Z,12Z,15Z)/22:6(4Z,7Z,10Z,13Z,16Z,19Z)); TG(22:6(4Z,7Z,10Z,13Z,16Z,19Z)/20:4(5Z,8Z,11Z,14Z)/22:6(4Z,7Z,10Z,13Z,16Z,19Z)); TG(22:6(4Z,7Z,10Z,13Z,16Z,19Z)/20:5(5Z,8Z,11Z,14Z,17Z)/22:6(4Z,7Z,10Z,13Z,16Z,19Z)); TG(22:6(4Z,7Z,10Z,13Z,16Z,19Z)/22:5(7Z,10Z,13Z,16Z,19Z)/22:6(4Z,7Z,10Z,13Z,16Z,19Z)); TG(22:6(4Z,7Z,10Z,13Z,16Z,19Z)/22:6(4Z,7Z,10Z,13Z,16Z,19Z)/22:6(4Z,7Z,10Z,13Z,16Z,19Z)); TG(8:0/8:0/8:0); TG(12:0/12:0/12:0); TG(15:0/16:0/20:2(11Z,14Z)); TG(15:0/16:0/20:3(8Z,11Z,14Z)); TG(15:0/16:0/20:4(5Z,8Z,11Z,14Z)); TG(15:0/18:0/18:2(9Z,12Z)); TG(15:0/18:0/18:3(9Z,12Z,15Z)); TG(15:0/18:1(9Z)/16:0); TG(15:0/18:1(9Z)/16:1(9Z)); TG(15:0/18:1(9Z)/18:1(9Z)); TG(15:0/18:1(9Z)/18:2(9Z,12Z)); TG(15:0/18:1(9Z)/18:3(9Z,12Z,15Z)); TG(15:0/18:2(9Z,12Z)/16:0); TG(15:0/18:2(9Z,12Z)/18:2(9Z,12Z)); TG(15:0/20:0/14:1(9Z)); TG(15:0/20:1(11Z)/14:0)

References
PMID 15057824, PMID 11572484, PMID 15111493